MNXR122926: beta-ketoacyl-[acyl-carrier-protein] synthase I

Reaction: malonyl-CoA (MNXM1106093) + H(+) (MNXM1) + dodecanoyl-pantetheine-4-phosphoryl-serine residue (MNXM726233) = CO2 (MNXM13) + CoA (MNXM727276) + O-(S-3-oxotetradecanoylpantetheine-4'-phosphoryl)-L-serine residue (MNXM728613)
Mass and charge balanced.
Compounds:
- malonyl-CoA (MNXM1106093; chebi:57384), C24H33N7O19P3S, charge -5, SMILES CC(C)(COP(=O)([O-])OP(=O)([O-])OC[C@H]1O[C@@H](N2C=NC3=C2N=CN=C3N)[C@H](O)[C@@H]1OP(=O)([O-])[O-])[C@@H](O)C(=O)NCCC(=O)NCCSC(=O)CC(=O)[O-]
- H(+) (MNXM1; mnx:PROTON), H, charge 1, SMILES [H+]
- dodecanoyl-pantetheine-4-phosphoryl-serine residue (MNXM726233; chebi:65264), C26H47N3O9PS*2, charge -1, SMILES [*]N[C@@H](COP(=O)([O-])OCC(C)(C)[C@@H](O)C(=O)NCCC(=O)NCCSC(=O)CCCCCCCCCCC)C([*])=O
- CO2 (MNXM13; chebi:16526), CO2, charge 0, SMILES O=C=O
- CoA (MNXM727276; chebi:57287), C21H32N7O16P3S, charge -4, SMILES CC(C)(COP(=O)([O-])OP(=O)([O-])OC[C@H]1O[C@@H](N2C=NC3=C2N=CN=C3N)[C@H](O)[C@@H]1OP(=O)([O-])[O-])[C@@H](O)C(=O)NCCC(=O)NCCS
- O-(S-3-oxotetradecanoylpantetheine-4'-phosphoryl)-L-serine residue (MNXM728613; chebi:78473), C28H49N3O10PS*2, charge -1, SMILES [*]N[C@@H](COP(=O)([O-])OCC(C)(C)[C@@H](O)C(=O)NCCC(=O)NCCSC(=O)CC(=O)CCCCCCCCCCC)C([*])=O
EC numbers: 2.3.1.41 (beta-ketoacyl-[acyl-carrier-protein] synthase I); 2.3.1.85 (fatty-acid synthase system); 2.3.1.86 (fatty-acyl-CoA synthase system)

The same reaction in each source database:
- MetaCyc RXN-9653: a dodecanoyl-[acp] + malonyl-CoA + H+ => a 3-oxotetradecanoyl-[acp] + CO2 + coenzyme A
- MetaCyc RXN66-635: a dodecanoyl-[acp domain within a fatty acid synthase] + malonyl-CoA + H+ => a 3-oxotetradecanoyl-[acp domain within a fatty acid synthase] + CO2 + coenzyme A
